Automatic matches of the figure's words to Homo sapiens gene names (unchecked): IRF6, PIK3CA, PIK3CG, PIK3R3, PIK3R4, PIK3CB, PIK3CD, PIK3R5, PIK3R6, AKT2, AKT3, AKT1, MTOR, IL6

Caption: Proposed mechanisms of AM on the expression of IL-6 in LPS-stimulated macrophages. LPS inhibits autophagy by activating the PI3K/Akt/mTOR pathway and also upregulates the expression of IL-6. The AM inhibits mTOR, promoting autophagy, and inhibits the expression of IL-6 by increasing the phosphorylation of AMPK. The activation of autophagy leads to the inhibition of the expression of IL-6. Conclusively, AM inhibits the expression of IL-6 and promotes autophagy via modulating the AMPK-mTOR signaling pathways.
Paper: Astragalus membranaceus Injection Suppresses Production of Interleukin-6 by Activating Autophagy through the AMPK-mTOR Pathway in Lipopolysaccharide-Stimulated Macrophages. Xiaoyan Zhang, et al. Oxid Med Cell Longev. 2020;2020:1364147. PMC7364262, Figure 9
Pathway figure: Proposed mechanisms of AM on the expression of IL-6 in LPS-stimulated macrophages
